Dinoprost
Sus scrofa, Comparative Toxicogenomics Database, MeSH D015237

Dinoprost results in increased expression of mRNA:
- CCL2, CCL4, CCL8, CCR1, CCR2, CCR5, CXCL2, CXCL8, CXCR2 (PMID 21505051)
- CASP3 (PMID 20739670)

Dinoprost results in increased activity of protein:
- CASP3 (PMID 20739670)

Dinoprost results in increased phosphorylation of protein:
- NFKBIA (PMID 21505051)

Interactions in context:
- Dinoprost promotes the reaction [epostane results in increased expression of CASP3 mRNA] (PMID 20739670)
- [epostane co-treated with Dinoprost] results in increased activity of CASP3 protein (PMID 20739670)
- epostane promotes the reaction [Dinoprost results in increased expression of CASP3 mRNA] (PMID 20739670)
- [Dinoprost co-treated with epostane] results in increased expression of CCL2 mRNA (PMID 21505051)
- [Dinoprost co-treated with epostane] results in increased expression of CCL4 mRNA (PMID 21505051)
- [Dinoprost co-treated with epostane] results in increased expression of CCL8 mRNA (PMID 21505051)
- epostane promotes the reaction [Dinoprost results in increased expression of CCR1 mRNA] (PMID 21505051)
- epostane promotes the reaction [Dinoprost results in increased expression of CCR2 mRNA] (PMID 21505051)
- epostane promotes the reaction [Dinoprost results in increased expression of CCR5 mRNA] (PMID 21505051)
- [Dinoprost co-treated with epostane] results in increased expression of CXCL2 mRNA (PMID 21505051)
- [Dinoprost co-treated with epostane] results in increased expression of CXCL8 mRNA (PMID 21505051)
- epostane promotes the reaction [Dinoprost results in increased expression of CXCR2 mRNA] (PMID 21505051)
- [epostane co-treated with Dinoprost] results in increased expression of CYP19A1 mRNA (PMID 20739670)
- GHRL protein results in increased secretion of Dinoprost (PMID 19528263)
- STAT1 protein inhibits the reaction [GHRL protein results in increased secretion of Dinoprost] (PMID 19528263)
- OXT protein results in increased abundance of Dinoprost (PMID 21370738)
- OXT protein results in increased secretion of Dinoprost (PMID 16997130)
- Progesterone inhibits the reaction [OXT protein results in increased abundance of Dinoprost] (PMID 21370738)
- Progesterone inhibits the reaction [OXT protein results in increased secretion of Dinoprost] (PMID 16997130)
- [epostane co-treated with Dinoprost] results in increased expression of PLA2G1B mRNA (PMID 20739670)
- [epostane co-treated with Dinoprost] results in increased expression of PTGS2 mRNA (PMID 20739670)
- STAT1 protein results in increased secretion of Dinoprost (PMID 19528263)
